Automatic matches of the figure's words to Homo sapiens gene names (unchecked): WDTC1, PAEP, TCFL5

Caption: Network diagram of metabolic pathway of shikimic acid production in Escherichia coli.Notes: Key enzymes and genes of the pathway: 2-dehydro-3-deoxyphosphoheptonate aldolase (aroH), 3-dehydroquinate synthase (aroB), 3-dehydroquinate dehydratase (aroD), shikimate dehydrogenase (aroE), shikimate kinase I (aroK), 3-phosphoshikimate-1-carboxyvinyltransferase (aroA), chorismate synthase (aroC).Abbreviations: PEP, phosphoenol pyruvate; E4P, erythrose-4-phosphate; DAHP, 3-deoxy-D-arabino-heptulosonate-7-phosphate; DHQ, 3-dehydroquinate; DHS, 3-dehyroshikimate; SKM, shikimate; S3P, shikimate-3-phosphate; EPSP, 5-enolpyruvylshikimate-3-phosphate; CHA, chorismate.
Paper: Genetic and chemical knockdown: a complementary strategy for evaluating an anti-infective target. Vasanthi Ramachandran, et al. Adv Appl Bioinform Chem. 2013;6:1-13. PMC3572760, F1
Pathway figure: Genetic and chemical knockdown: a complementary strategy for evaluating an anti-infective target
